Reactions and enzymes of one metabolic pathway
1. (2S,3S)-butane-2,3-diol + NAD+ = (S)-acetoin + NADH + H+
   enzyme:  (EC 1.1.1); diacetyl reductase [(S)-acetoin forming] (EC 1.1.1.304); (R,R)-butanediol dehydrogenase (EC 1.1.1.4) [Homo sapiens SORD; Saccharomyces cerevisiae S288C BDH1; Bacillus subtilis subsp. subtilis str. 168 bdhA]; glycerol dehydrogenase (EC 1.1.1.6) [Escherichia coli K-12 gldA]; (S,S)-butanediol dehydrogenase (EC 1.1.1.76); meso-2,3-butandiol dehydrogenase (EC 1.1.1.B20)
   note: natural substrates
   ids: KEGG R03707; MetaCyc RXN-11034,SS-BUTANEDIOL-DEHYDROGENASE-RXN; SABIO-RK 15123; BRENDA BR36721,BS403045
Gene names in square brackets are Swiss-Prot proteins with that EC number.

Pathway: meso-butanediol biosynthesis II (MetaCyc pathway; reactions matched in BKMS-react)